LAMC2 (laminin, gamma 2)
Signalling relations curated in SPIKE. Organism: Homo sapiens.

Interacts with: PDIA3 (IP) [PMID 17170699]